A drug

Properties
- Formula: C9H14O6
- Exact mass: 218.0790
- Mol weight: 218.20

Efficacy
- Antifungal, Food additive

This drug is Triacetin (USP/INN).
KEGG drug D00384
Also called: Enzactin (TN)

Cross-references
- CAS: 102-76-1
- PubChem: 7847450
- ChEBI: 9661
- LigandBox: D00384
- NIKKAJI: J5.010E
